Phylloquinone Biosynthesis in an organism that the file does not name
Subsystem of OptFlux repository model iCce806, a genome-scale metabolic model of an organism that the file does not name. It holds 8 reactions and 8 genes.

reaction | equation | compartment | EC | gene rule | PMID
r_ICHORS: isochorismate_synthase | Chorismate <-> Isochorismate | cytosol | 5.4.99.6 | cce_4480 | -
r_SEPHCC: 2 succinyl 5 enolpyruvyl 6 hydroxy 3 cyclohexene 1 carboxylate synthase | 2 Oxoglutarate + H+ + Isochorismate -> CO2 + 2 Succinyl 5 enolpyruvyl 6 hydroxy 3 cyclohexene 1 carboxylate | cytosol | - | cce_1865 | -
r_SHCHCS: 2 succinyl 6 hydroxy 2 4 cyclohexadiene 1 carboxylate synthase | 2 Succinyl 5 enolpyruvyl 6 hydroxy 3 cyclohexene 1 carboxylate -> 2 Succinyl 6 hydroxy 2 4 cyclohexadiene 1 carboxylate + Pyruvate | cytosol | - | cce_0745 | -
r_SUCBZS: O succinylbenzoate CoA synthase | 2 Succinyl 6 hydroxy 2 4 cyclohexadiene 1 carboxylate -> H2O + o Succinylbenzoate | cytosol | - | cce_4409 | -
r_SUCBZL: o succinylbenzoate CoA ligase | ATP + Coenzyme A + o Succinylbenzoate -> AMP + Diphosphate + O Succinylbenzoyl CoA | cytosol | 6.2.1.26 | cce_1605 | -
r_NPHS: naphthoate_synthase | O Succinylbenzoyl CoA -> Coenzyme A + 1 4 Dihydroxy 2 naphthoate | cytosol | 4.1.3.36 | cce_0831 | -
r_DHNAPHT: 1 4 dihydroxy 2 naphthoate phytyltransferase | 1 4 Dihydroxy 2 naphthoate + Nicotinamide adenine dinucleotide + Phytyl diphosphate <-> CO2 + 2 Phytyl 1 4 naphthoquinone + Nicotinamide adenine dinucleotide reduced + Diphosphate | cytosol | - | cce_4479 | -
r_DMPHQM: demethylphylloquinone_methyltransferase | S Adenosyl L methionine + 2 Phytyl 1 4 naphthoquinone -> S Adenosyl L homocysteine + H+ + Phylloquinone | cytosol | - | cce_2570 | -

Genes: cce_4479, cce_2570, cce_4480, cce_0831, cce_1865, cce_0745, cce_1605, cce_4409